Malate synthase G (glcB, b2976, UniProt P37330); also called MSG

Organism: Escherichia coli K-12 MG1655
EC: 2.3.3.9
Location: Cytoplasm
General function: Involved in catalytic activity
Specific function: Accounts for almost the entire malate-synthesizing activity in cells metabolizing glyoxylate

Pathways:
Secondary Metabolites: Glyoxylate cycle (PW000967); glycolate and glyoxylate degradation (PW000827); glycolate and glyoxylate degradation II (PW002021); Glyoxylate and dicarboxylate metabolism (ec00630); Metabolic pathways (eco01100); Microbial metabolism in diverse environments (ec01120); Pyruvate metabolism (ec00620)

Reactions:
Glyoxylic acid + Water + Acetyl-CoA => Coenzyme A + Hydrogen ion + L-Malic acid

Metabolites:
Acetyl-CoA; Coenzyme A; Glyoxylic acid; Hydrogen ion; L-Malic acid; Water

Gene Ontology:
Function: catalytic activity; malate synthase activity; transferase activity; transferase activity, transferring acyl groups; transferase activity, transferring acyl groups, acyl groups converted into alkyl on transfer
Process: carbohydrate metabolic process; cellular carbohydrate metabolic process; glyoxylate cycle; metabolic process; primary metabolic process

References:
PMID 9278503, PMID 16738553, PMID 10715138, PMID 7925370